Published model mus_musculus: Taurine and hypotaurine metabolism
Organism: an organism that the file does not name
4 reactions.
The model file names no subsystems; reactions are grouped by the subsystem or pathway that their identifiers have in BiGG, VMH, KEGG or MetaCyc, so a group may be only a fragment of its pathway.

- L-Cysteate -> CO2 + Taurine in the cytosol. 3-Sulfoalanine carboxy-lyase, no gene assigned.
- Taurine + (5-L-Glutamyl)-peptide -> Peptide + 5-L-Glutamyl-taurine in the cytosol. (5-L-glutamyl)-peptide:taurine 5-glutamyltransferase, no gene assigned.
- 3-Sulfino-L-alanine -> CO2 + Hypotaurine in the cytosol. 3-Sulfino-L-alanine carboxy-lyase, no gene assigned.
- Oxygen + Cysteamine -> Hypotaurine in the cytosol. Cysteamine:oxygen oxidoreductase, no gene assigned.